MNXR162015: Phospholipid: diacylglycerol acyltransferase (16:0/16:1(9Z)/16:0)

Reaction: 1,2-Diacyl-sn-glycerol(16:0/16:1(9Z)) + Phosphatidylcholine(18:0/16:0) = 1-18:0-2-lysophosphatidylcholine + Triacylglycerol (16:0/16:1(9Z)/16:0)
Not balanced or not checked.
Compounds:
- 1,2-Diacyl-sn-glycerol(16:0/16:1(9Z)) (MNXM1091511; biggM:12dgr1601619Z)
- Phosphatidylcholine(18:0/16:0) (MNXM1093749; biggM:pc180160)
- 1-18:0-2-lysophosphatidylcholine (MNXM1091651; biggM:1agpc180)
- Triacylglycerol (16:0/16:1(9Z)/16:0) (MNXM1094176; biggM:tag1601619Z160)

The same reaction in each source database:
- BiGG PLDAGAT_PALM_HDE_PALM_PC_4_c (Phospholipid: diacylglycerol acyltransferase (16:0/16:1(9Z)/16:0)): 1-18:0-2-lysophosphatidylcholine + Triacylglycerol (16:0/16:1(9Z)/16:0) = 1,2-Diacyl-sn-glycerol(16:0/16:1(9Z)) + Phosphatidylcholine(18:0/16:0)
